# Gna11 (guanine nucleotide binding protein, alpha 11)

Organism: Mus musculus
Source: PhosphoSitePlus regulatory sites

Modified sites with a known effect (1):
- Y356 phosphorylation: LQLNLKEyNLV____ | function: activity, induced | PMID 11994281; 9188537

Protein type: G protein; G protein, heterotrimeric; G protein, heterotrimeric alpha G(q)
UniProt: P21278
